citreoviridin
Mus musculus, Comparative Toxicogenomics Database, MeSH C014416

Citreoviridin results in decreased expression of mRNA:
- Chrna7, Gria1, Grin2d, Slc17a6 (PMID 30071239)
- Cyp4a10, Cyp4a14, Fgf21, Vnn1 (PMID 28645467)
- Aqp7, Fabp4 (PMID 31419397)

Citreoviridin results in increased expression of mRNA:
- Arc, Chrnb2, Eomes, Gria3, Ntrk2, Pvalb, Sox2, Sst (PMID 30071239)

Citreoviridin affects the expression of mRNA:
- Bdnf, Chrna4, Dcx, Gfap, Gria2, Neurod1, Slc17a7 (PMID 30071239)

Citreoviridin results in decreased expression of protein:
- Bcl2, Sqstm1 (PMID 31419397)

Citreoviridin results in decreased phosphorylation of protein:
- Akt1 (PMID 31419397)

Citreoviridin results in increased expression of protein:
- Bax (PMID 31419397)

Citreoviridin results in increased expression of protein modified form:
- Map1lc3b (PMID 31419397)

Citreoviridin results in increased secretion of protein:
- Tnnt2 (PMID 31419397)

Interactions in context:
- Sodium Selenite inhibits the reaction [citreoviridin results in decreased phosphorylation of AKT1 protein] (PMID 31419397)
- Thiamine inhibits the reaction [citreoviridin results in decreased phosphorylation of AKT1 protein] (PMID 31419397)
- Sodium Selenite inhibits the reaction [citreoviridin results in decreased expression of AQP7 mRNA] (PMID 31419397)
- Thiamine inhibits the reaction [citreoviridin results in decreased expression of AQP7 mRNA] (PMID 31419397)
- Sodium Selenite inhibits the reaction [citreoviridin results in increased expression of BAX protein] (PMID 31419397)
- Thiamine inhibits the reaction [citreoviridin results in increased expression of BAX protein] (PMID 31419397)
- Sodium Selenite inhibits the reaction [citreoviridin results in decreased expression of BCL2 protein] (PMID 31419397)
- Thiamine inhibits the reaction [citreoviridin results in decreased expression of BCL2 protein] (PMID 31419397)
- citreoviridin results in increased secretion of [CKM protein binds to CKB protein] (PMID 31419397)
- Sodium Selenite inhibits the reaction [citreoviridin results in increased secretion of [CKM protein binds to CKB protein]] (PMID 31419397)
- Thiamine inhibits the reaction [citreoviridin results in increased secretion of [CKM protein binds to CKB protein]] (PMID 31419397)
- Sodium Selenite inhibits the reaction [citreoviridin results in decreased expression of FABP4 mRNA] (PMID 31419397)
- Thiamine inhibits the reaction [citreoviridin results in decreased expression of FABP4 mRNA] (PMID 31419397)
- Sodium Selenite inhibits the reaction [citreoviridin results in increased expression of MAP1LC3B protein modified form] (PMID 31419397)
- Thiamine inhibits the reaction [citreoviridin results in increased expression of MAP1LC3B protein modified form] (PMID 31419397)
- Sodium Selenite inhibits the reaction [citreoviridin results in decreased expression of SQSTM1 protein] (PMID 31419397)
- Thiamine inhibits the reaction [citreoviridin results in decreased expression of SQSTM1 protein] (PMID 31419397)
- Sodium Selenite inhibits the reaction [citreoviridin results in increased secretion of TNNT2 protein] (PMID 31419397)
- Thiamine inhibits the reaction [citreoviridin results in increased secretion of TNNT2 protein] (PMID 31419397)

Effects on cell and tissue processes:
- citreoviridin results in increased negative regulation of neuroblast proliferation, in Dentate Gyrus, Neural Stem Cells (PMID 30071239)
- [citreoviridin results in increased negative regulation of neuroblast proliferation] which results in decreased expression of CALB1 protein, in Dentate Gyrus, Neural Stem Cells (PMID 30071239)
- citreoviridin affects neurogenesis, in Dentate Gyrus, GABAergic Neurons, Interneurons (PMID 30071239)
- citreoviridin affects neurogenesis, in Dentate Gyrus, Neurons, Efferent (PMID 30071239)
- [citreoviridin affects neurogenesis] which results in increased expression of ARC protein, in Dentate Gyrus, Neurons, Efferent (PMID 30071239)
- [citreoviridin affects neurogenesis] which results in increased expression of GRIA1 protein, in Dentate Gyrus, Neurons, Efferent (PMID 30071239)
- citreoviridin results in increased positive regulation of autophagosome assembly, in Heart (PMID 31419397)
- Sodium Selenite inhibits the reaction [citreoviridin results in increased positive regulation of autophagosome assembly], in Heart (PMID 31419397)
- Thiamine inhibits the reaction [citreoviridin results in increased positive regulation of autophagosome assembly], in Heart (PMID 31419397)
- [citreoviridin deficiency results in increased positive regulation of stem cell proliferation] which results in increased expression of PCNA protein, in Dentate Gyrus, Pluripotent Stem Cells (PMID 30071239)
- [citreoviridin deficiency results in increased positive regulation of stem cell proliferation] which results in increased expression of SST protein, in Dentate Gyrus, Pluripotent Stem Cells (PMID 30071239)
- citreoviridin results in increased positive regulation of stem cell proliferation, in Dentate Gyrus, Pluripotent Stem Cells (PMID 30071239)
- citreoviridin results in increased triglyceride biosynthetic process, in Liver (PMID 28645467)
